Organism: Homo sapiens

Ligands in cell-cell communication lists:
Ganoderiol F: listed by MetaLinksDB; metabolite activation; score 775
Menthol: listed by MetaLinksDB; metabolite activation; score 829
Thymol: listed by MetaLinksDB; metabolite activation; score 753
p-Menthan-3-ol: listed by MetaLinksDB; metabolite inhibition; score 973; metabolite activation

Receptor: TRPV3
Protein name: Transient receptor potential cation channel subfamily V member 3